Inhibition of Aromatase Enzyme, Chemical exposure during critical window of estrous cycle between diestrus 2 and proestrus inhibits aromatase conversion of testosterone to estradiol
Key event 964, AOP-Wiki

Level of organisation: Molecular
Component: process signaling (GO:0023052), object aromatase (PR:000006100), action decreased

Part of:
- Aromatase Inhibition leading to Ovulation Inhibition and Decreased Fertility in Female Rats (AOP 153, as molecular initiating event)